Left side:
- 7-carboxy-7-carbaguanine [7-carboxylato-7-deazaguanine]: CHEBI:61036; formula C7H5N4O3, charge -1; SMILES Nc1nc2[nH]cc(C(=O)[O-])c2c(=O)[nH]1
- ATP [ATP(4−)]: CHEBI:30616; formula C10H12N5O13P3, charge -4; SMILES Nc1ncnc2c1ncn2[C@@H]1O[C@H](COP(=O)([O-])OP(=O)([O-])OP(=O)([O-])[O-])[C@@H](O)[C@H]1O
- H(+) [hydron]: CHEBI:15378; formula H, charge 1; SMILES [H+]
Right side:
- 7-carboxyadenylyl-7-carbaguanine [7-carboxyadenylyl-7-carbaguanine(1−)]: CHEBI:234255; formula C17H17N9O9P, charge -1; SMILES Nc1nc2[nH]cc(C(=O)OP(=O)([O-])OC[C@H]3O[C@@H](n4cnc5c(N)ncnc54)[C@H](O)[C@@H]3O)c2c(=O)[nH]1
- diphosphate [diphosphate(3−)]: CHEBI:33019; formula HO7P2, charge -3; SMILES O=P([O-])([O-])OP(=O)([O-])O
Reaction SMILES (left to right): N/C1=N/C2=C(C(=O)N1)C(C(=O)[O-])=CN2.NC1=NC=NC2=C1N=CN2[C@@H]1O[C@H](COP(=O)([O-])OP(=O)([O-])OP(=O)([O-])[O-])[C@@H](O)[C@H]1O.[H+]>>NC1=NC=NC2=C1/N=C\N2[C@@H]1O[C@H](COP(=O)([O-])OC(=O)C2=CNC3=C2C(=O)N/C(N)=N\3)[C@@H](O)[C@H]1O.O=P([O-])([O-])OP(=O)([O-])O
Status: approved, chemically balanced.

- Escherichia coli O1:K1 / APEC: queC, 7-cyano-7-deazaguanine synthase (A1A8B3; physiological direction left-to-right; by sequence model)
- Escherichia coli O45:K1 (strain S88 / ExPEC): queC, 7-cyano-7-deazaguanine synthase (B7MDA3; physiological direction left-to-right; by sequence model)
- Escherichia coli O6:H1 (strain CFT073 / ATCC 700928 / UPEC): queC, 7-cyano-7-deazaguanine synthase (Q8FKA4; physiological direction left-to-right; by sequence model)
- Escherichia coli O6:K15:H31 (strain 536 / UPEC): queC, 7-cyano-7-deazaguanine synthase (Q0TKJ7; physiological direction left-to-right; by sequence model)
- Escherichia coli O7:K1 (strain IAI39 / ExPEC): queC, 7-cyano-7-deazaguanine synthase (B7NJ50; physiological direction left-to-right; by sequence model)
- Escherichia coli O8 (strain IAI1): queC, 7-cyano-7-deazaguanine synthase (B7M3T7; physiological direction left-to-right; by sequence model)
- Escherichia coli O81 (strain ED1a): queC, 7-cyano-7-deazaguanine synthase (B7MQG0; physiological direction left-to-right; by sequence model)
- Escherichia coli O9:H4 (strain HS): queC, 7-cyano-7-deazaguanine synthase (A7ZXA2; physiological direction left-to-right; by sequence model)
- Escherichia fergusonii (strain ATCC 35469 / DSM 13698 / CCUG 18766 / IAM 14443 / JCM 21226 / LMG 7866 / NBRC 102419 / NCTC 12128 / CDC 0568-73): queC, 7-cyano-7-deazaguanine synthase (B7LMD5; physiological direction left-to-right; by sequence model)
- Exiguobacterium artemiae (strain DSM 17290 / CCUG 55495 / CIP 109462 / JCM 13490 / 255-15) (Exiguobacterium sibiricum): queC, 7-cyano-7-deazaguanine synthase (B1YFM6; physiological direction left-to-right; by sequence model)
- Exiguobacterium sp. (strain ATCC BAA-1283 / AT1b): queC, 7-cyano-7-deazaguanine synthase (C4L0V4; physiological direction left-to-right; by sequence model)
- Frankia casuarinae (strain DSM 45818 / CECT 9043 / HFP020203 / CcI3): queC, 7-cyano-7-deazaguanine synthase (Q2J7K8; physiological direction left-to-right; by sequence model)
- Geobacillus kaustophilus (strain HTA426): queC, 7-cyano-7-deazaguanine synthase (Q5L1C0; physiological direction left-to-right; by sequence model)
- Geobacillus sp. (strain WCH70): queC, 7-cyano-7-deazaguanine synthase (C5D7Y2; physiological direction left-to-right; by sequence model)
- Geobacillus thermodenitrificans (strain NG80-2): queC, 7-cyano-7-deazaguanine synthase (A4ILN7; physiological direction left-to-right; by sequence model)
- Geobacter metallireducens (strain ATCC 53774 / DSM 7210 / GS-15): queC, 7-cyano-7-deazaguanine synthase (Q39R35; physiological direction left-to-right; by sequence model)
- Geobacter sp. (strain M21): queC, 7-cyano-7-deazaguanine synthase (C6E7E7; physiological direction left-to-right; by sequence model)
- Geobacter sulfurreducens (strain ATCC 51573 / DSM 12127 / PCA): queC, 7-cyano-7-deazaguanine synthase (Q74FW9; physiological direction left-to-right; by sequence model)
- Geotalea daltonii (strain DSM 22248 / JCM 15807 / FRC-32) (Geobacter daltonii): queC, 7-cyano-7-deazaguanine synthase (B9M0M7; physiological direction left-to-right; by sequence model)
- Geotalea uraniireducens (strain Rf4) (Geobacter uraniireducens): queC, 7-cyano-7-deazaguanine synthase (A5G8S2; physiological direction left-to-right; by sequence model)
- Gillisella ampelina (strain ATCC BAA-846 / DSM 112012 / S4) (Agrobacterium vitis): queC, 7-cyano-7-deazaguanine synthase (B9JS46; physiological direction left-to-right; by sequence model)
- Glaesserella parasuis serovar 5 (strain SH0165) (Haemophilus parasuis): queC, 7-cyano-7-deazaguanine synthase (B8F6L5; physiological direction left-to-right; by sequence model)
- Gloeobacter violaceus (strain ATCC 29082 / PCC 7421): queC, 7-cyano-7-deazaguanine synthase (Q7NCE2; physiological direction left-to-right; by sequence model)
- Gloeothece citriformis (strain PCC 7424) (Cyanothece sp. (strain PCC 7424)): queC, 7-cyano-7-deazaguanine synthase (B7K7J4; physiological direction left-to-right; by sequence model)
- Gluconacetobacter diazotrophicus (strain ATCC 49037 / DSM 5601 / CCUG 37298 / CIP 103539 / LMG 7603 / PAl5): queC, 7-cyano-7-deazaguanine synthase (A9HRF6; physiological direction left-to-right; by sequence model)
- Gluconobacter oxydans (strain 621H) (Gluconobacter suboxydans): queC, 7-cyano-7-deazaguanine synthase (Q5FQR2; physiological direction left-to-right; by sequence model)
- Granulibacter bethesdensis (strain ATCC BAA-1260 / CGDNIH1): queC, 7-cyano-7-deazaguanine synthase (Q0BQ87; physiological direction left-to-right; by sequence model)
- Haemophilus ducreyi (strain 35000HP / ATCC 700724): queC, 7-cyano-7-deazaguanine synthase (Q7VNH6; physiological direction left-to-right; by sequence model)
- Haemophilus influenzae (strain 86-028NP): queC, 7-cyano-7-deazaguanine synthase (Q4QLA8; physiological direction left-to-right; by sequence model)
- Haemophilus influenzae (strain ATCC 51907 / DSM 11121 / KW20 / Rd): queC, 7-cyano-7-deazaguanine synthase (P44124; physiological direction left-to-right; by sequence model)
- Haemophilus influenzae (strain PittEE): queC, 7-cyano-7-deazaguanine synthase (A5UCR9; physiological direction left-to-right; by sequence model)
- Hahella chejuensis (strain KCTC 2396): queC, 7-cyano-7-deazaguanine synthase (Q2S7U9; physiological direction left-to-right; by sequence model)
- Halalkalibacterium halodurans (strain ATCC BAA-125 / DSM 18197 / FERM 7344 / JCM 9153 / C-125) (Bacillus halodurans): queC, 7-cyano-7-deazaguanine synthase (Q9KAP3; physiological direction left-to-right; by sequence model)
- Haloarcula marismortui (strain ATCC 43049 / DSM 3752 / JCM 8966 / VKM B-1809) (Halobacterium marismortui): queC, 7-cyano-7-deazaguanine synthase (Q5V0E6; physiological direction left-to-right; by sequence model)
- Halobacterium salinarum (strain ATCC 29341 / DSM 671 / R1): queC, 7-cyano-7-deazaguanine synthase (B0R9W5; physiological direction left-to-right; by sequence model)
- Halobacterium salinarum (strain ATCC 700922 / JCM 11081 / NRC-1) (Halobacterium halobium): queC, 7-cyano-7-deazaguanine synthase (Q9HHN8; physiological direction left-to-right; by sequence model)
- Halorhodospira halophila (strain DSM 244 / SL1) (Ectothiorhodospira halophila (strain DSM 244 / SL1)): queC, 7-cyano-7-deazaguanine synthase (A1WY18; physiological direction left-to-right; by sequence model)
- Helicobacter acinonychis (strain Sheeba): queC, 7-cyano-7-deazaguanine synthase (Q17XR6; physiological direction left-to-right; by sequence model)
- Helicobacter pylori (strain ATCC 700392 / 26695) (Campylobacter pylori): queC, 7-cyano-7-deazaguanine synthase (O25356; physiological direction left-to-right; by sequence model)
- Helicobacter pylori (strain DSM 105292 / G27): queC, 7-cyano-7-deazaguanine synthase (B5Z711; physiological direction left-to-right; by sequence model)
- Helicobacter pylori (strain HPAG1): queC, 7-cyano-7-deazaguanine synthase (Q1CTN3; physiological direction left-to-right; by sequence model)
- Helicobacter pylori (strain J99 / ATCC 700824) (Campylobacter pylori J99): queC, 7-cyano-7-deazaguanine synthase (Q9ZLJ7; physiological direction left-to-right; by sequence model)
- Helicobacter pylori (strain P12): queC, 7-cyano-7-deazaguanine synthase (B6JLM6; physiological direction left-to-right; by sequence model)
- Helicobacter pylori (strain Shi470): queC, 7-cyano-7-deazaguanine synthase (B2UTI7; physiological direction left-to-right; by sequence model)
- Herminiimonas arsenicoxydans: queC, 7-cyano-7-deazaguanine synthase (A4G964; physiological direction left-to-right; by sequence model)
- Hydrogenovibrio crunogenus (strain DSM 25203 / XCL-2) (Thiomicrospira crunogena): queC, 7-cyano-7-deazaguanine synthase (Q31H76; physiological direction left-to-right; by sequence model)
- Hyphomonas neptunium (strain ATCC 15444): queC, 7-cyano-7-deazaguanine synthase (Q0C4T2; physiological direction left-to-right; by sequence model)
- Idiomarina loihiensis (strain ATCC BAA-735 / DSM 15497 / L2-TR): queC, 7-cyano-7-deazaguanine synthase (Q5QUZ6; physiological direction left-to-right; by sequence model)
- Janthinobacterium sp. (strain Marseille) (Minibacterium massiliensis): queC, 7-cyano-7-deazaguanine synthase (A6T2X9; physiological direction left-to-right; by sequence model)
- Kineococcus radiotolerans (strain ATCC BAA-149 / DSM 14245 / SRS30216): queC, 7-cyano-7-deazaguanine synthase (A6WGA4; physiological direction left-to-right; by sequence model)
- Klebsiella pneumoniae subsp. pneumoniae (strain ATCC 700721 / MGH 78578): queC, 7-cyano-7-deazaguanine synthase (A6T5I7; physiological direction left-to-right; by sequence model)
- Klebsiella variicola (strain 342) (Klebsiella pneumoniae): queC, 7-cyano-7-deazaguanine synthase (B5Y0T5; physiological direction left-to-right; by sequence model)
- Koribacter versatilis (strain Ellin345): queC, 7-cyano-7-deazaguanine synthase (Q1IHK6; physiological direction left-to-right; by sequence model)
- Laribacter hongkongensis (strain HLHK9): queC, 7-cyano-7-deazaguanine synthase (C1D6L0; physiological direction left-to-right; by sequence model)
- Lawsonia intracellularis (strain PHE/MN1-00): queC, 7-cyano-7-deazaguanine synthase (Q1MQ73; physiological direction left-to-right; by sequence model)
- Legionella pneumophila (strain Corby): queC, 7-cyano-7-deazaguanine synthase (A5II59; physiological direction left-to-right; by sequence model)
- Legionella pneumophila (strain Lens): queC, 7-cyano-7-deazaguanine synthase (Q5WSS7; physiological direction left-to-right; by sequence model)
- Legionella pneumophila (strain Paris): queC, 7-cyano-7-deazaguanine synthase (Q5X101; physiological direction left-to-right; by sequence model)
- Legionella pneumophila subsp. pneumophila (strain Philadelphia 1 / ATCC 33152 / DSM 7513): queC, 7-cyano-7-deazaguanine synthase (Q5ZRJ5; physiological direction left-to-right; by sequence model)
- Leptospira biflexa serovar Patoc (strain Patoc 1 / ATCC 23582 / Paris): queC, 7-cyano-7-deazaguanine synthase (B0SK77; physiological direction left-to-right; by sequence model)
- Leptospira biflexa serovar Patoc (strain Patoc 1 / Ames): queC, 7-cyano-7-deazaguanine synthase (B0S9S9; physiological direction left-to-right; by sequence model)
- Leptospira borgpetersenii serovar Hardjo-bovis (strain JB197): queC, 7-cyano-7-deazaguanine synthase (Q04PP1; physiological direction left-to-right; by sequence model)
- Leptospira borgpetersenii serovar Hardjo-bovis (strain L550): queC, 7-cyano-7-deazaguanine synthase (Q055M9; physiological direction left-to-right; by sequence model)
- Leptospira interrogans serogroup Icterohaemorrhagiae serovar Lai (strain 56601): queC, 7-cyano-7-deazaguanine synthase (Q8F964; physiological direction left-to-right; by sequence model)
- Leptospira interrogans serogroup Icterohaemorrhagiae serovar copenhageni (strain Fiocruz L1-130): queC, 7-cyano-7-deazaguanine synthase (Q72VK9; physiological direction left-to-right; by sequence model)
- Leptothrix cholodnii (strain ATCC 51168 / LMG 8142 / SP-6) (Leptothrix discophora (strain SP-6)): queC, 7-cyano-7-deazaguanine synthase (B1Y8J4; physiological direction left-to-right; by sequence model)
- Lysinibacillus sphaericus (strain C3-41): queC, 7-cyano-7-deazaguanine synthase (B1HPF6; physiological direction left-to-right; by sequence model)
- Magnetococcus marinus (strain ATCC BAA-1437 / JCM 17883 / MC-1): queC, 7-cyano-7-deazaguanine synthase (A0L4R8; physiological direction left-to-right; by sequence model)
- Mannheimia succiniciproducens (strain KCTC 0769BP / MBEL55E): queC, 7-cyano-7-deazaguanine synthase (Q65RE8; physiological direction left-to-right; by sequence model)
- Maricaulis maris (strain MCS10) (Caulobacter maris): queC, 7-cyano-7-deazaguanine synthase (Q0ARS7; physiological direction left-to-right; by sequence model)
- Marinobacter nauticus (strain ATCC 700491 / DSM 11845 / VT8) (Marinobacter aquaeolei): queC, 7-cyano-7-deazaguanine synthase (A1TWU4; physiological direction left-to-right; by sequence model)
- Marinomonas sp. (strain MWYL1): queC, 7-cyano-7-deazaguanine synthase (A6VX48; physiological direction left-to-right; by sequence model)
- Mesorhizobium japonicum (strain LMG 29417 / CECT 9101 / MAFF 303099) (Mesorhizobium loti (strain MAFF 303099)): queC2, 7-cyano-7-deazaguanine synthase 2 (Q98AM3; physiological direction left-to-right; by sequence model); queC1, 7-cyano-7-deazaguanine synthase 1 (Q98AZ0; physiological direction left-to-right; by sequence model)
- Methanobrevibacter smithii (strain ATCC 35061 / DSM 861 / OCM 144 / PS): queC, 7-cyano-7-deazaguanine synthase (A5ULR3; physiological direction left-to-right; by sequence model)
- Methanocaldococcus jannaschii (strain ATCC 43067 / DSM 2661 / JAL-1 / JCM 10045 / NBRC 100440) (Methanococcus jannaschii): queC, 7-cyano-7-deazaguanine synthase (Q58742; physiological direction left-to-right; by sequence model)
- Methanococcoides burtonii (strain DSM 6242 / NBRC 107633 / OCM 468 / ACE-M): queC, 7-cyano-7-deazaguanine synthase (Q12WI3; physiological direction left-to-right; by sequence model)
- Methanococcus aeolicus (strain ATCC BAA-1280 / DSM 17508 / OCM 812 / Nankai-3): queC, 7-cyano-7-deazaguanine synthase (A6UV33; physiological direction left-to-right; by sequence model)
- Methanococcus maripaludis (strain C5 / ATCC BAA-1333): queC, 7-cyano-7-deazaguanine synthase (A4FZY3; physiological direction left-to-right; by sequence model)
- Methanococcus maripaludis (strain C6 / ATCC BAA-1332): queC, 7-cyano-7-deazaguanine synthase (A9A873; physiological direction left-to-right; by sequence model)
- Methanococcus maripaludis (strain C7 / ATCC BAA-1331): queC, 7-cyano-7-deazaguanine synthase (A6VIL3; physiological direction left-to-right; by sequence model)
- Methanococcus maripaludis (strain DSM 14266 / JCM 13030 / NBRC 101832 / S2 / LL): queC, 7-cyano-7-deazaguanine synthase (Q6M0P3; physiological direction left-to-right; by sequence model)
- Methanococcus vannielii (strain ATCC 35089 / DSM 1224 / JCM 13029 / OCM 148 / SB): queC, 7-cyano-7-deazaguanine synthase (A6URL5; physiological direction left-to-right; by sequence model)
- Methanocorpusculum labreanum (strain ATCC 43576 / DSM 4855 / Z): queC, 7-cyano-7-deazaguanine synthase (A2STX4; physiological direction left-to-right; by sequence model)
- Methanoculleus marisnigri (strain ATCC 35101 / DSM 1498 / JR1): queC, 7-cyano-7-deazaguanine synthase (A3CXN3; physiological direction left-to-right; by sequence model)
- Methanopyrus kandleri (strain AV19 / DSM 6324 / JCM 9639 / NBRC 100938): queC, 7-cyano-7-deazaguanine synthase (Q8TWG9; physiological direction left-to-right; by sequence model)
- Methanoregula boonei (strain DSM 21154 / JCM 14090 / 6A8): queC, 7-cyano-7-deazaguanine synthase (A7I7A4; physiological direction left-to-right; by sequence model)
- Methanosarcina acetivorans (strain ATCC 35395 / DSM 2834 / JCM 12185 / C2A): queC, 7-cyano-7-deazaguanine synthase (Q8TIF3; physiological direction left-to-right; by sequence model)
- Methanosarcina barkeri (strain Fusaro / DSM 804): queC, 7-cyano-7-deazaguanine synthase (Q46G70; physiological direction left-to-right; by sequence model)
- Methanosarcina mazei (strain ATCC BAA-159 / DSM 3647 / Goe1 / Go1 / JCM 11833 / OCM 88) (Methanosarcina frisia): queC, 7-cyano-7-deazaguanine synthase (Q8PYU8; physiological direction left-to-right; by sequence model)
- Methanosphaera stadtmanae (strain ATCC 43021 / DSM 3091 / JCM 11832 / MCB-3): queC, 7-cyano-7-deazaguanine synthase (Q2NF51; physiological direction left-to-right; by sequence model)
- Methanosphaerula palustris (strain ATCC BAA-1556 / DSM 19958 / E1-9c): queC, 7-cyano-7-deazaguanine synthase (B8GJL3; physiological direction left-to-right; by sequence model)
- Methanospirillum hungatei JF-1 (strain ATCC 27890 / DSM 864 / NBRC 100397 / JF-1): queC, 7-cyano-7-deazaguanine synthase (Q2FS65; physiological direction left-to-right; by sequence model)
- Methanothermobacter thermautotrophicus (strain ATCC 29096 / DSM 1053 / JCM 10044 / NBRC 100330 / Delta H) (Methanobacterium thermoautotrophicum): queC, 7-cyano-7-deazaguanine synthase (O27180; physiological direction left-to-right; by sequence model)
- Methanothrix thermoacetophila (strain DSM 6194 / JCM 14653 / NBRC 101360 / PT) (Methanosaeta thermophila): queC, 7-cyano-7-deazaguanine synthase (A0B6A6; physiological direction left-to-right; by sequence model)
- Methylibium petroleiphilum (strain ATCC BAA-1232 / LMG 22953 / PM1): queC, 7-cyano-7-deazaguanine synthase (A2SCE3; physiological direction left-to-right; by sequence model)
- Methylobacillus flagellatus (strain ATCC 51484 / DSM 6875 / VKM B-1610 / KT): queC, 7-cyano-7-deazaguanine synthase (Q1GYT5; physiological direction left-to-right; by sequence model)
- Methylococcus capsulatus (strain ATCC 33009 / NCIMB 11132 / Bath): queC, 7-cyano-7-deazaguanine synthase (Q609K0; physiological direction left-to-right; by sequence model)
- Methylorubrum extorquens (strain CM4 / NCIMB 13688) (Methylobacterium extorquens): queC, 7-cyano-7-deazaguanine synthase (B7KR63; physiological direction left-to-right; by sequence model)
- Methylorubrum extorquens (strain PA1) (Methylobacterium extorquens): queC, 7-cyano-7-deazaguanine synthase (A9W222; physiological direction left-to-right; by sequence model)
- Microcystis aeruginosa (strain NIES-843 / IAM M-2473): queC, 7-cyano-7-deazaguanine synthase (B0JIA6; physiological direction left-to-right; by sequence model)
- Myxococcus xanthus (strain DK1622): queC, 7-cyano-7-deazaguanine synthase (Q1CYI2; physiological direction left-to-right; by sequence model)
- Nautilia profundicola (strain ATCC BAA-1463 / DSM 18972 / AmH): queC, 7-cyano-7-deazaguanine synthase (B9L986; physiological direction left-to-right; by sequence model)
- Neisseria gonorrhoeae (strain ATCC 700825 / FA 1090): queC, 7-cyano-7-deazaguanine synthase (Q5FA99; physiological direction left-to-right; by sequence model)
- Neisseria gonorrhoeae (strain NCCP11945): queC, 7-cyano-7-deazaguanine synthase (B4RQ61; physiological direction left-to-right; by sequence model)
- Neisseria meningitidis serogroup A / serotype 4A (strain DSM 15465 / Z2491): queC, 7-cyano-7-deazaguanine synthase (Q9JVT8; physiological direction left-to-right; by sequence model)
- Neisseria meningitidis serogroup B (strain ATCC BAA-335 / MC58): queC, 7-cyano-7-deazaguanine synthase (Q9K0Q9; physiological direction left-to-right; by sequence model)
- Neisseria meningitidis serogroup C (strain 053442): queC, 7-cyano-7-deazaguanine synthase (A9M1Y9; physiological direction left-to-right; by sequence model)
- Neisseria meningitidis serogroup C / serotype 2a (strain ATCC 700532 / DSM 15464 / FAM18): queC, 7-cyano-7-deazaguanine synthase (A1KSD4; physiological direction left-to-right; by sequence model)
- Nitratidesulfovibrio vulgaris (strain ATCC 29579 / DSM 644 / CCUG 34227 / NCIMB 8303 / VKM B-1760 / Hildenborough) (Desulfovibrio vulgaris): queC, 7-cyano-7-deazaguanine synthase (Q728E4; physiological direction left-to-right; by sequence model)
- Nitratidesulfovibrio vulgaris (strain DP4) (Desulfovibrio vulgaris): queC, 7-cyano-7-deazaguanine synthase (A1VB03; physiological direction left-to-right; by sequence model)
- Nitratiruptor sp. (strain SB155-2): queC, 7-cyano-7-deazaguanine synthase (A6Q342; physiological direction left-to-right; by sequence model)
- Nitrobacter hamburgensis (strain DSM 10229 / NCIMB 13809 / X14): queC, 7-cyano-7-deazaguanine synthase (Q1QM87; physiological direction left-to-right; by sequence model)
- Nitrobacter winogradskyi (strain ATCC 25391 / DSM 10237 / CIP 104748 / NCIMB 11846 / Nb-255): queC, 7-cyano-7-deazaguanine synthase (Q3SSM7; physiological direction left-to-right; by sequence model)
- Nitrosococcus oceani (strain ATCC 19707 / BCRC 17464 / JCM 30415 / NCIMB 11848 / C-107): queC, 7-cyano-7-deazaguanine synthase (Q3JER4; physiological direction left-to-right; by sequence model)
- Nitrosomonas europaea (strain ATCC 19718 / CIP 103999 / KCTC 2705 / NBRC 14298): queC, 7-cyano-7-deazaguanine synthase (Q82XN5; physiological direction left-to-right; by sequence model)
- Nitrosomonas eutropha (strain DSM 101675 / C91 / Nm57): queC, 7-cyano-7-deazaguanine synthase (Q0AJ94; physiological direction left-to-right; by sequence model)
- Nitrosospira multiformis (strain ATCC 25196 / NCIMB 11849 / C 71): queC, 7-cyano-7-deazaguanine synthase (Q2Y5H4; physiological direction left-to-right; by sequence model)
- Nostoc punctiforme (strain ATCC 29133 / PCC 73102): queC, 7-cyano-7-deazaguanine synthase (B2IUR7; physiological direction left-to-right; by sequence model)
- Nostoc sp. (strain PCC 7120 / SAG 25.82 / UTEX 2576): queC, 7-cyano-7-deazaguanine synthase (Q8YM45; physiological direction left-to-right; by sequence model)
- Novosphingobium aromaticivorans (strain ATCC 700278 / DSM 12444 / CCUG 56034 / CIP 105152 / NBRC 16084 / F199): queC, 7-cyano-7-deazaguanine synthase (Q2G3K1; physiological direction left-to-right; by sequence model)
- Oceanobacillus iheyensis (strain DSM 14371 / CIP 107618 / JCM 11309 / KCTC 3954 / HTE831): queC, 7-cyano-7-deazaguanine synthase (Q8ETE9; physiological direction left-to-right; by sequence model)
- Parabacteroides distasonis (strain ATCC 8503 / DSM 20701 / CIP 104284 / JCM 5825 / NCTC 11152): queC, 7-cyano-7-deazaguanine synthase (A6LIS9; physiological direction left-to-right; by sequence model)
- Paraburkholderia phymatum (strain DSM 17167 / CIP 108236 / LMG 21445 / STM815) (Burkholderia phymatum): queC, 7-cyano-7-deazaguanine synthase (B2JJV1; physiological direction left-to-right; by sequence model)
- Paraburkholderia phytofirmans (strain DSM 17436 / LMG 22146 / PsJN) (Burkholderia phytofirmans): queC, 7-cyano-7-deazaguanine synthase (B2T1L3; physiological direction left-to-right; by sequence model)
- Paraburkholderia xenovorans (strain LB400): queC, 7-cyano-7-deazaguanine synthase (Q146Z6; physiological direction left-to-right; by sequence model)
- Paracidovorax citrulli (strain AAC00-1) (Acidovorax citrulli): queC, 7-cyano-7-deazaguanine synthase (A1TIG3; physiological direction left-to-right; by sequence model)
- Paracoccus denitrificans (strain Pd 1222): queC, 7-cyano-7-deazaguanine synthase (A1B9Q5; physiological direction left-to-right; by sequence model)
- Paramagnetospirillum magneticum (strain ATCC 700264 / AMB-1) (Magnetospirillum magneticum): queC, 7-cyano-7-deazaguanine synthase (Q2W000; physiological direction left-to-right; by sequence model)
- Parasynechococcus marenigrum (strain WH8102): queC, 7-cyano-7-deazaguanine synthase (Q7U3K1; physiological direction left-to-right; by sequence model)
- Parvibaculum lavamentivorans (strain DS-1 / DSM 13023 / NCIMB 13966): queC, 7-cyano-7-deazaguanine synthase (A7HXX1; physiological direction left-to-right; by sequence model)
- Pasteurella multocida (strain Pm70): queC, 7-cyano-7-deazaguanine synthase (Q9CP69; physiological direction left-to-right; by sequence model)
- Pectobacterium atrosepticum (strain SCRI 1043 / ATCC BAA-672) (Erwinia carotovora subsp. atroseptica): queC, 7-cyano-7-deazaguanine synthase (Q6D820; physiological direction left-to-right; by sequence model)
- Pectobacterium carotovorum subsp. carotovorum (strain PC1): queC, 7-cyano-7-deazaguanine synthase (C6DB62; physiological direction left-to-right; by sequence model)
- Pelobacter propionicus (strain DSM 2379 / NBRC 103807 / OttBd1): queC, 7-cyano-7-deazaguanine synthase (A1ANI8; physiological direction left-to-right; by sequence model)
- Pelotomaculum thermopropionicum (strain DSM 13744 / JCM 10971 / SI): queC, 7-cyano-7-deazaguanine synthase (A5D2E1; physiological direction left-to-right; by sequence model)
- Persephonella marina (strain DSM 14350 / EX-H1): queC, 7-cyano-7-deazaguanine synthase (C0QST3; physiological direction left-to-right; by sequence model)
- Phocaeicola vulgatus (strain ATCC 8482 / DSM 1447 / JCM 5826 / CCUG 4940 / NBRC 14291 / NCTC 11154) (Bacteroides vulgatus): queC, 7-cyano-7-deazaguanine synthase (A6L2J2; physiological direction left-to-right; by sequence model)
- Photobacterium profundum (strain SS9): queC, 7-cyano-7-deazaguanine synthase (Q6LTJ7; physiological direction left-to-right; by sequence model)
- Photorhabdus laumondii subsp. laumondii (strain DSM 15139 / CIP 105565 / TT01) (Photorhabdus luminescens subsp. laumondii): queC, 7-cyano-7-deazaguanine synthase (Q7N0M0; physiological direction left-to-right; by sequence model)
- Picrophilus torridus (strain ATCC 700027 / DSM 9790 / JCM 10055 / NBRC 100828 / KAW 2/3): queC, 7-cyano-7-deazaguanine synthase (Q6KZF9; physiological direction left-to-right; by sequence model)
- Polaromonas naphthalenivorans (strain CJ2): queC, 7-cyano-7-deazaguanine synthase (A1VJX7; physiological direction left-to-right; by sequence model)
- Polaromonas sp. (strain JS666 / ATCC BAA-500): queC, 7-cyano-7-deazaguanine synthase (Q12FK2; physiological direction left-to-right; by sequence model)
- Polynucleobacter asymbioticus (strain DSM 18221 / CIP 109841 / QLW-P1DMWA-1) (Polynucleobacter necessarius subsp. asymbioticus): queC, 7-cyano-7-deazaguanine synthase (A4SVH9; physiological direction left-to-right; by sequence model)
- Porphyromonas gingivalis (strain ATCC 33277 / DSM 20709 / CIP 103683 / JCM 12257 / NCTC 11834 / 2561): queC, 7-cyano-7-deazaguanine synthase (B2RJS2; physiological direction left-to-right; by sequence model)
- Porphyromonas gingivalis (strain ATCC BAA-308 / W83): queC, 7-cyano-7-deazaguanine synthase (Q7MV08; physiological direction left-to-right; by sequence model)
- Prochlorococcus marinus (strain AS9601): queC, 7-cyano-7-deazaguanine synthase (A2BTS3; physiological direction left-to-right; by sequence model)
- Prochlorococcus marinus (strain MIT 9215): queC, 7-cyano-7-deazaguanine synthase (A8G7J6; physiological direction left-to-right; by sequence model)
- Prochlorococcus marinus (strain MIT 9301): queC, 7-cyano-7-deazaguanine synthase (A3PFI0; physiological direction left-to-right; by sequence model)
- Prochlorococcus marinus (strain MIT 9303): queC, 7-cyano-7-deazaguanine synthase (A2CDY7; physiological direction left-to-right; by sequence model)
- Prochlorococcus marinus (strain MIT 9312): queC, 7-cyano-7-deazaguanine synthase (Q317V0; physiological direction left-to-right; by sequence model)
- Prochlorococcus marinus (strain MIT 9313): queC, 7-cyano-7-deazaguanine synthase (Q7V3W6; physiological direction left-to-right; by sequence model)
- Prochlorococcus marinus (strain MIT 9515): queC, 7-cyano-7-deazaguanine synthase (A2BZ78; physiological direction left-to-right; by sequence model)
- Prochlorococcus marinus (strain NATL1A): queC, 7-cyano-7-deazaguanine synthase (A2C5G1; physiological direction left-to-right; by sequence model)
- Prochlorococcus marinus (strain NATL2A): queC, 7-cyano-7-deazaguanine synthase (Q46I95; physiological direction left-to-right; by sequence model)
- Prochlorococcus marinus (strain SARG / CCMP1375 / SS120): queC, 7-cyano-7-deazaguanine synthase (Q7V9H8; physiological direction left-to-right; by sequence model)
- Prochlorococcus marinus subsp. pastoris (strain CCMP1986 / NIES-2087 / MED4): queC, 7-cyano-7-deazaguanine synthase (Q7UZH5; physiological direction left-to-right; by sequence model)
- Prosthecochloris aestuarii (strain DSM 271 / SK 413): queC, 7-cyano-7-deazaguanine synthase (B4S6H3; physiological direction left-to-right; by sequence model)
- Proteus mirabilis (strain HI4320): queC, 7-cyano-7-deazaguanine synthase (B4EU60; physiological direction left-to-right; by sequence model)
- Pseudoalteromonas atlantica (strain T6c / ATCC BAA-1087): queC, 7-cyano-7-deazaguanine synthase (Q15RL9; physiological direction left-to-right; by sequence model)
- Pseudoalteromonas translucida (strain TAC 125): queC, 7-cyano-7-deazaguanine synthase (Q3IKE8; physiological direction left-to-right; by sequence model)
- Pseudomonas aeruginosa (strain ATCC 15692 / DSM 22644 / CIP 104116 / JCM 14847 / LMG 12228 / 1C / PRS 101 / PAO1): queC, 7-cyano-7-deazaguanine synthase (Q9I4Z2; physiological direction left-to-right; by sequence model)
- Pseudomonas aeruginosa (strain LESB58): queC, 7-cyano-7-deazaguanine synthase (B7UXV6; physiological direction left-to-right; by sequence model)
- Pseudomonas aeruginosa (strain UCBPP-PA14): queC, 7-cyano-7-deazaguanine synthase (Q02ID8; physiological direction left-to-right; by sequence model)
- Pseudomonas entomophila (strain DSM 28517 / CCUG 61470 / CECT 7985 / L48): queC, 7-cyano-7-deazaguanine synthase (Q1I6F8; physiological direction left-to-right; by sequence model)
- Pseudomonas fluorescens (strain ATCC BAA-477 / NRRL B-23932 / Pf-5): queC2, 7-cyano-7-deazaguanine synthase 2 (Q4K6M3; physiological direction left-to-right; by sequence model); queC1, 7-cyano-7-deazaguanine synthase 1 (Q4K7E8; physiological direction left-to-right; by sequence model)
- Pseudomonas fluorescens (strain Pf0-1): queC, 7-cyano-7-deazaguanine synthase (Q3K7W9; physiological direction left-to-right; by sequence model)
- Pseudomonas fluorescens (strain SBW25): queC, 7-cyano-7-deazaguanine synthase (C3JYR8; physiological direction left-to-right; by sequence model)
- Pseudomonas paraeruginosa (strain DSM 24068 / PA7) (Pseudomonas aeruginosa (strain PA7)): queC, 7-cyano-7-deazaguanine synthase (A6V9Z6; physiological direction left-to-right; by sequence model)

These participants make up RHEA:85175: 7-carboxy-7-carbaguanine + ATP + H(+) = 7-carboxyadenylyl-7-carbaguanine + diphosphate
Cross-references: MetaCyc RXN-25371
Comment: RHEA:85175 part of RHEA:27982 (part 2 of 3)
